ruboxistaurin
Rattus norvegicus, Comparative Toxicogenomics Database, MeSH C099154

Ruboxistaurin results in decreased expression of protein:
- Nos2 (PMID 19587355)

Interactions in context:
- ruboxistaurin inhibits the reaction [2,4,6-tribromophenol results in decreased activity of ABCB1A protein] (PMID 31368499)
- ruboxistaurin inhibits the reaction [Glucose results in increased phosphorylation of and results in increased activity of MAPK1 protein] (PMID 19587355)
- ruboxistaurin inhibits the reaction [Glucose results in increased phosphorylation of and results in increased activity of MAPK3 protein] (PMID 19587355)
- ruboxistaurin inhibits the reaction [Glucose results in increased expression of NOS2 protein] (PMID 19587355)
- ruboxistaurin inhibits the reaction [Glucose results in increased phosphorylation of and results in increased activity of PRKCB protein] (PMID 19587355)
- ruboxistaurin inhibits the reaction [Glucose results in increased activity of RELA protein] (PMID 19587355)
